JMJD7: pathway-derived functional interactions
Reactome functional interaction network. Organism: Homo sapiens.

- JMJD7 acts on [catalysis] DRG1, DRG2, RWDD1, ZC3H15.